Possible Homo sapiens genes, matched automatically to the figure's text: MASP1, APC, C5, C3, CR2, CD4, C1S

Caption: Complement activation pathways and allograft immunity. Complement-mediated injury may occur in the intravascular or extravascular compartments. Ischemia-reperfusion injury increases extravascular cell surface expression of a fucosylated ligand that is thought to be recognized by Collectin-11 which associates with MASP-2, in conjunction with MASP-1 and MASP-3, to activate complement via the LP. After the cleavage of C3 and C5, the membrane attack complex (C5b-9) forms, resulting in inflammatory injury and cell death. Complement plays several roles in sensitization against donor alloantigen. Antigen presenting cells (APCs) express complement components C3 and C5 in addition to complement receptors C3aR (C3a Receptor) and C5aR1 (C5a Receptor 1). Generated by complement activation in the extracellular space, C3a and C5a enhance APC priming of T cells by increasing the presentation of alloantigens and the expression of costimulatory molecules. Additionally, C3a and C5a promote CD4+ T cell differentiation and cell longevity. Furthermore, APCs promote proliferation and differentiation of CD4+ and CD8+ T cells. CD8+ T cells mediate cellular rejection in both the intravascular and extravascular compartments which is identified pathologically as endothelitis and tubulitis, respectively. CD4+ T cells stimulate B cell proliferation and ultimately antibody production. In addition, the B cell response to alloantigen may be directly enhanced by complement, because it has been reported for nontransplant antigens, that opsonisation by C3b and its metabolite C3d can enhance antigen presentation via the complement receptor CR2, which is present both on follicular dendritic cells and B cells in secondary lymphoid tissue. Binding of the B cell receptor with the opsonized antigen lowers the threshold for B cell activation and allows for class switching of the donor-specific antibody from IgM to IgG. ABMR occurs when donor-specific antibodies recognize antigens on renal allograft endothelial cells engaging with the C1q, C1r, and C1s complex to initiate complement activation via the classical pathway. Again, C3 and C5 convertases are created and the membrane attack complex subsequently formed. Clinical evidence of complement activation is generally ascribed to the identification of C4d on evaluation of a renal biopsy specimen. All rejection pathways whether complement or cellular based present clinically with evidence of graft dysfunction characterized by increasing serum creatinine and decreasing urine output.
Paper: Complement Recognition Pathways in Renal Transplantation. Christopher L. Nauser, et al. J Am Soc Nephrol. 2017 Sep;28(9):2571-2578. PMC5576943, F2
Pathway figure: Complement activation pathways and allograft immunity
